Paraoxon
Mus musculus, Comparative Toxicogenomics Database, MeSH D010261

Paraoxon results in decreased expression of mRNA:
- Amot, Bcl2, Jun, Vegfa (PMID 27117976)
- Il6, Tnf (PMID 22093924)
- Ache (PMID 17005312)

Paraoxon results in decreased activity of protein:
- Bche, Ces1c (PMID 22209767)
- Ache (PMID 16978018)
- Cnr1 (PMID 12243867)
- Nceh1 (PMID 16449251)
- Pnpla6 (PMID 9268605)

Paraoxon results in increased expression of protein:
- Capn1, Capn2 (PMID 26998625)
- Casp12 (PMID 20079824)
- Trp53 (PMID 12831782)

Paraoxon results in increased expression of mRNA:
- Clk1, Clk3, Zfp36 (PMID 22093924)
- Nes (PMID 27117976)

Paraoxon results in increased activity of protein:
- Ache (PMID 17005312)
- F2 (PMID 30515700)

Paraoxon binds to protein:
- Apeh, Ces1g (PMID 31872761)

Paraoxon results in increased acylation of protein:
- Ache (PMID 10421444)

Paraoxon results in increased phosphorylation of protein:
- Ache (PMID 10421444)

Paraoxon results in decreased susceptibility to protein:
- Il2 (PMID 8349949)

Paraoxon results in decreased expression of polyA tail:
- Mcl1 (PMID 22093924)

Paraoxon results in increased expression of protein alternative form:
- Mcl1 (PMID 22093924)

Paraoxon results in increased cleavage of protein:
- Parp1 (PMID 29027213)

Interactions in context:
- ACHE protein inhibits the reaction [Paraoxon results in decreased expression of MCL1 polyA tail] (PMID 22093924)
- ACHE protein inhibits the reaction [Paraoxon results in increased abundance of Corticosterone] (PMID 17005312)
- Atropine promotes the reaction [Paraoxon results in increased phosphorylation of ACHE protein] (PMID 10421444)
- BCHE protein inhibits the reaction [Paraoxon results in decreased activity of ACHE protein] (PMID 23178380)
- coumarin inhibits the reaction [Paraoxon results in increased phosphorylation of ACHE protein] (PMID 10421444)
- Gallamine Triethiodide promotes the reaction [Paraoxon results in increased phosphorylation of ACHE protein] (PMID 10421444)
- HLo 7 inhibits the reaction [Paraoxon results in decreased activity of ACHE protein] (PMID 20385200)
- Obidoxime Chloride inhibits the reaction [Paraoxon results in decreased activity of ACHE protein] (PMID 20385200)
- Paraoxon results in increased phosphorylation of and results in decreased activity of ACHE protein (PMID 12974645)
- Propidium promotes the reaction [Paraoxon results in increased phosphorylation of ACHE protein] (PMID 10421444)
- Tubocurarine promotes the reaction [Paraoxon results in increased phosphorylation of ACHE protein] (PMID 10421444)
- benzyloxycarbonyl-valyl-alanyl-aspartyl-fluoromethane analog inhibits the reaction [Paraoxon results in increased expression of and affects the localization of BAX protein] (PMID 12831782)
- Paraoxon results in increased expression of and affects the localization of BAX protein (PMID 12831782)
- BCHE protein inhibits the reaction [Paraoxon results in decreased activity of BCHE protein] (PMID 23178380)
- BCHE protein results in decreased susceptibility to Paraoxon (PMID 23178380)
- Egtazic Acid inhibits the reaction [Paraoxon results in increased expression of CAPN1 protein] (PMID 26998625)
- Heparin inhibits the reaction [Paraoxon results in increased expression of CAPN1 protein] (PMID 26998625)
- Procaine inhibits the reaction [Paraoxon results in increased expression of CAPN1 protein] (PMID 26998625)
- Egtazic Acid inhibits the reaction [Paraoxon results in increased expression of CAPN2 protein] (PMID 26998625)
- Heparin inhibits the reaction [Paraoxon results in increased expression of CAPN2 protein] (PMID 26998625)
- Procaine inhibits the reaction [Paraoxon results in increased expression of CAPN2 protein] (PMID 26998625)
- Egtazic Acid inhibits the reaction [Paraoxon results in increased expression of and affects the activity of CASP12 protein] (PMID 26998625)
- Egtazic Acid inhibits the reaction [Paraoxon results in increased expression of CASP12 protein] (PMID 20079824)
- Heparin inhibits the reaction [Paraoxon results in increased expression of and affects the activity of CASP12 protein] (PMID 26998625)
- Heparin inhibits the reaction [Paraoxon results in increased expression of CASP12 protein] (PMID 20079824)
- Paraoxon results in increased expression of and affects the activity of CASP12 protein (PMID 26998625)
- Procaine inhibits the reaction [Paraoxon results in increased expression of and affects the activity of CASP12 protein] (PMID 26998625)
- Procaine inhibits the reaction [Paraoxon results in increased expression of CASP12 protein] (PMID 20079824)
- benzyloxycarbonyl-leucyl-glutamyl-histidyl-aspartic acid fluoromethyl ketone inhibits the reaction [Paraoxon results in increased cleavage of and results in increased activity of CASP3 protein] (PMID 12831782)
- benzyloxycarbonyl-valyl-alanyl-aspartyl-fluoromethane analog inhibits the reaction [Paraoxon results in increased cleavage of and results in increased activity of CASP3 protein] (PMID 12831782)
- Egtazic Acid inhibits the reaction [Paraoxon results in increased expression of and affects the activity of CASP3 protein] (PMID 26998625)
- Heparin inhibits the reaction [Paraoxon results in increased expression of and affects the activity of CASP3 protein] (PMID 26998625)
- Metoclopramide inhibits the reaction [Paraoxon results in increased activity of and results in increased cleavage of CASP3 protein] (PMID 29027213)
- Paraoxon results in increased activity of and results in increased cleavage of CASP3 protein (PMID 29027213)
- Paraoxon results in increased cleavage of and results in increased activity of CASP3 protein (PMID 12831782)
- Paraoxon results in increased expression of and affects the activity of CASP3 protein (PMID 26998625)
- Procaine inhibits the reaction [Paraoxon results in increased expression of and affects the activity of CASP3 protein] (PMID 26998625)
- benzyloxycarbonyl-isoleucyl-glutamyl-threonyl-aspartic acid fluoromethyl ketone inhibits the reaction [Paraoxon results in increased cleavage of and results in increased activity of CASP8 protein] (PMID 12831782)
- benzyloxycarbonyl-leucyl-glutamyl-histidyl-aspartic acid fluoromethyl ketone inhibits the reaction [Paraoxon results in increased cleavage of and results in increased activity of CASP8 protein] (PMID 12831782)
- benzyloxycarbonyl-valyl-alanyl-aspartyl-fluoromethane analog inhibits the reaction [Paraoxon results in increased cleavage of and results in increased activity of CASP8 protein] (PMID 12831782)
- Paraoxon results in increased cleavage of and results in increased activity of CASP8 protein (PMID 12831782)
- benzyloxycarbonyl-leucyl-glutamyl-histidyl-aspartic acid fluoromethyl ketone inhibits the reaction [Paraoxon results in increased cleavage of and results in increased activity of CASP9 protein] (PMID 12831782)
- benzyloxycarbonyl-valyl-alanyl-aspartyl-fluoromethane analog inhibits the reaction [Paraoxon results in increased cleavage of and results in increased activity of CASP9 protein] (PMID 12831782)
- Paraoxon results in increased cleavage of and results in increased activity of CASP9 protein (PMID 12831782)
- CES1C protein affects the susceptibility to Paraoxon (PMID 22209767)
- Paraoxon inhibits the reaction [CP 55244 binds to CNR1 protein] (PMID 12243867)
- [Paraoxon co-treated with Atropine co-treated with Obidoxime Chloride] results in decreased expression of F2 mRNA (PMID 30515700)
- [Paraoxon co-treated with Atropine co-treated with Obidoxime Chloride] results in increased activity of F2 protein (PMID 30515700)
- [Paraoxon co-treated with Atropine co-treated with Obidoxime Chloride] results in increased expression of F2R protein (PMID 30515700)
- [Egtazic Acid co-treated with Paraoxon] results in increased expression of HSPA5 protein (PMID 26998625)
- [Procaine co-treated with Paraoxon] results in increased expression of HSPA5 protein (PMID 26998625)
- [NR1I3 protein affects the metabolism of Parathion] which affects the chemical synthesis of Paraoxon (PMID 20573718)
- Metoclopramide inhibits the reaction [Paraoxon results in increased cleavage of PARP1 protein] (PMID 29027213)
- [Paraoxon co-treated with mipafox] results in decreased activity of PNPLA6 protein (PMID 19620706)
- PON1 protein results in increased metabolism of Paraoxon (PMID 23223497)
- benzyloxycarbonyl-valyl-alanyl-aspartyl-fluoromethane analog inhibits the reaction [Paraoxon results in increased expression of TRP53 protein] (PMID 12831782)

Effects on cell and tissue processes:
- Metoclopramide inhibits the reaction [Paraoxon results in increased apoptotic process], in Skin, Fibroblasts, Cell Line (PMID 29027213)
- Paraoxon results in increased apoptotic process, in Skin, Fibroblasts, Cell Line (PMID 29027213)
- Paraoxon inhibits the reaction [ACHE protein results in increased cell morphogenesis involved in neuron differentiation], in Neurons, Neuroglia, Hybrid Cells, Cell Line, Tumor (PMID 24680925)
- Metoclopramide inhibits the reaction [Paraoxon results in increased cellular response to DNA damage stimulus], in Skin, Fibroblasts, Cell Line (PMID 29027213)
- Paraoxon results in increased cellular response to DNA damage stimulus, in Skin, Fibroblasts, Cell Line (PMID 29027213)
- [Memantine co-treated with methylatropine] inhibits the reaction [Paraoxon affects excitatory postsynaptic potential], in Hippocampus, Pyramidal Cells (PMID 27108687)
- Memantine inhibits the reaction [Paraoxon affects excitatory postsynaptic potential], in Hippocampus, Pyramidal Cells (PMID 27108687)
- methylatropine inhibits the reaction [Paraoxon affects excitatory postsynaptic potential], in Hippocampus, Pyramidal Cells (PMID 27108687)
- Paraoxon affects excitatory postsynaptic potential, in Hippocampus, Pyramidal Cells (PMID 27108687)
- [alpha-Tocopherol co-treated with Paraoxon] results in decreased muscle contraction, in Diaphragm (PMID 34506764)
- alpha-Tocopherol promotes the reaction [Paraoxon results in decreased muscle contraction], in Diaphragm (PMID 34506764)
- Paraoxon results in decreased muscle contraction, in Diaphragm (PMID 34506764)
- Paraoxon results in increased negative regulation of respiratory gaseous exchange, in Respiratory System (PMID 31175885)
- benzyloxycarbonyl-leucyl-glutamyl-histidyl-aspartic acid fluoromethyl ketone inhibits the reaction [Paraoxon results in increased positive regulation of apoptotic process], in T-Lymphocytes, Cell Line, Tumor (PMID 12831782)
- benzyloxycarbonyl-valyl-alanyl-aspartyl-fluoromethane analog inhibits the reaction [Paraoxon results in increased positive regulation of apoptotic process], in T-Lymphocytes, Cell Line, Tumor (PMID 12831782)
- decabromobiphenyl ether inhibits the reaction [Paraoxon results in increased positive regulation of behavior] (PMID 25194327)
- Paraoxon results in increased positive regulation of behavior (PMID 25194327)
- Paraoxon inhibits the reaction [ACHE protein results in increased positive regulation of cell-substrate adhesion], in Neurons, Neuroglia, Hybrid Cells, Cell Line, Tumor (PMID 24680925)
- Paraoxon results in decreased positive regulation of mitochondrial membrane potential, in T-Lymphocytes, Cell Line, Tumor (PMID 12831782)
- Egtazic Acid inhibits the reaction [Paraoxon results in increased positive regulation of release of cytochrome c from mitochondria], in Cell Line, Tumor (PMID 26998625)
- Heparin inhibits the reaction [Paraoxon results in increased positive regulation of release of cytochrome c from mitochondria], in Cell Line, Tumor (PMID 26998625)
- Paraoxon results in increased positive regulation of release of cytochrome c from mitochondria, in T-Lymphocytes, Cell Line, Tumor (PMID 12831782)
- Paraoxon results in increased positive regulation of release of cytochrome c from mitochondria, in Cell Line, Tumor (PMID 26998625)
- Procaine inhibits the reaction [Paraoxon results in increased positive regulation of release of cytochrome c from mitochondria], in Cell Line, Tumor (PMID 26998625)
- Metoclopramide inhibits the reaction [Paraoxon affects regulation of mitochondrial membrane potential], in Skin, Fibroblasts, Cell Line, Mitochondrial Membranes (PMID 29027213)
- Paraoxon affects regulation of mitochondrial membrane potential, in Skin, Fibroblasts, Cell Line, Mitochondrial Membranes (PMID 29027213)
- [Memantine co-treated with methylatropine] inhibits the reaction [Paraoxon affects regulation of neuronal action potential], in Hippocampus (PMID 27108687)
- Memantine inhibits the reaction [Paraoxon affects regulation of neuronal action potential], in Hippocampus (PMID 27108687)
- methylatropine inhibits the reaction [Paraoxon affects regulation of neuronal action potential], in Hippocampus (PMID 27108687)
- Paraoxon affects regulation of neuronal action potential, in Hippocampus (PMID 27108687)
- Memantine inhibits the reaction [Paraoxon affects regulation of resting membrane potential], in Hippocampus (PMID 27108687)
- methylatropine inhibits the reaction [Paraoxon affects regulation of resting membrane potential], in Hippocampus (PMID 27108687)
- Paraoxon affects regulation of resting membrane potential, in Hippocampus (PMID 27108687)
- [Atropine affects response to chemical] which results in decreased susceptibility to Paraoxon, in Body Regions (PMID 34147486)
- [Pyridostigmine Bromide affects response to chemical] which results in decreased susceptibility to Paraoxon, in Body Regions (PMID 34147486)
